Pathway: dUMP biosynthesis
Organism: Rhodospirillum centenum (strain ATCC 51521 / SW)

Class: Pyrimidine metabolism

Sub-pathway: dUMP from dCTP (dUTP route)
Step 1 of 2: dCTP deaminase, gene dcd (RC1_1654), UniProt B6INF8, EC 3.5.4.13
  dCTP + H2O + H(+) = dUTP + NH4(+) [RHEA:22680]
  Evidence for the pathway: by sequence model
Step 2 of 2: Deoxyuridine 5'-triphosphate nucleotidohydrolase, gene dut (RC1_3043), UniProt B6IVT5, EC 3.6.1.23
  dUTP + H2O = dUMP + diphosphate + H(+) [RHEA:10248]
  Cofactors: Mg(2+)
  Evidence for the pathway: by sequence model
